Cancer and Covid-19: Collectively catastrophic
Cancer and Covid-19: Collectively catastrophic. M. du Plessis, et al. Cytokine Growth Factor Rev. 2022 Feb;63:78-89. PMC8536488, F2

NLRP3 inflammasome activation and priming. Inflammasomes are cytosolic multiprotein oligomers of the innate immune system, and their main function is to activate inflammatory responses. The Nod-like receptor family, pyrin containing 3 (NLRP3) inflammasome pathway is activated by priming and activation, respectively. Binding of PAMPs/DAMPs to TLRs results in the activation of nuclear factor kappa beta (NFκβ), caspase-1 activation and gene transcription. Once the priming step is completed, activation of the inflammasome can occur in response to several pathogens or endogenous DAMPs. Similarly, SARS-CoV-2 can bind to these receptors to induce an inflammatory response.

Automatic matches of the figure's words to Homo sapiens gene names (unchecked): TLR1, TLR2, TLR3, TLR4, TLR5, TLR6, TLR7, TLR8, TLR9, TLR10, NFKB1, RELA, RELB, REL, NFKB2, NLRP3, STS, PYCARD, GSDMD, IL13, IL10, P2RX7
